Peptidoglycan recycling in Xanthobacter versatilis

Class: Cell wall biogenesis

Member: Anhydro-N-acetylmuramic acid kinase, gene anmK (Xaut_4473), UniProt A7INU8, EC 2.7.1.170
  1,6-anhydro-N-acetyl-beta-muramate + ATP + H2O = N-acetyl-D-muramate 6-phosphate + ADP + H(+) [RHEA:24952]
  Function: Catalyzes the specific phosphorylation of 1,6-anhydro-N-acetylmuramic acid (anhMurNAc) with the simultaneous cleavage of the 1,6-anhydro ring, generating MurNAc-6-P. Is required for the utilization of anhMurNAc either imported from the medium or derived from its own cell wall murein, and thus plays a role in cell wall recycling.
  Evidence for the pathway: by sequence model
